Protein: RCE1 (Ras converting CAAX endopeptidase 1)
Species: Homo sapiens
Database: PhosphoSitePlus regulatory sites
Protein type: EC 3.4.22.-; Membrane protein, integral; Membrane protein, multi-pass; Protease
UniProt: A0A024R5B6

Modified sites with a known effect (1):
- K43 ubiquitylation: CDLADGLkVVLAPRS | domain Rce1-like | function: protein stabilization; intracellular localization | process: cell growth, inhibited | PMID 24134311
